Organism: Roseiflexus sp. (strain RS-1)

Member: Glycerol-3-phosphate acyltransferase, gene plsY (RoseRS_3809), UniProt A5UZW0, EC 2.3.1.275
  an acyl phosphate + sn-glycerol 3-phosphate = a 1-acyl-sn-glycero-3-phosphate + phosphate [RHEA:34075]
  Location: Cell membrane; Multi-pass membrane protein
  Evidence for the pathway: by sequence model

Pathway: phospholipid metabolism (lipid metabolism) in Roseiflexus sp. (strain RS-1).
